phosphatidylcholine hydroperoxide
Ovis aries, Comparative Toxicogenomics Database, MeSH C057590

Interactions in context:
- GSTA1 protein affects the metabolism of phosphatidylcholine hydroperoxide (PMID 11716762)
